Complex: KCTD8-GNB1-GNG2 complex
Species: Homo sapiens
Database: CORUM
Functions: regulation of G protein-coupled receptor signaling pathway
Cell line: HEK293T cells
Purification: coimmunoprecipitation
Reference: PMID 24836506

Subunits (3):
- KCTD8 (potassium channel tetramerization domain containing 8): BTB/POZ domain-containing protein KCTD8
- GNG2 (G protein subunit gamma 2): Guanine nucleotide-binding protein G(I)/G(S)/G(O) subunit gamma-2
- GNB1 (G protein subunit beta 1): Guanine nucleotide-binding protein G(I)/G(S)/G(T) subunit beta-1
